A glycan

[Properties]
Mass: 146.1 (Ser/Thr)
Composition: (LFuc)1 (Ser/Thr)1

Name of this glycan: (LFuc)1 (Ser/Thr)1
KEGG glycan G13052
